# Pho85p/Pcl2p complex
Organism: Saccharomyces cerevisiae S288C
Source: CYC2008 curated catalogue

Subunits:
PCL2
PHO85

Method: Affinity Capture-Western,Reconstituted Complex
References: PMID 7973731